linamarin biosynthesis

Organisms with evidence: Manihot esculenta, Linum usitatissimum, Lotus japonicus, Manihot esculenta
Source: PlantCyc 17.0

Identifier: PWY-3022
Pathway class: Cyanogenic Glucoside Biosynthesis
Part of: superpathway of linamarin and lotaustralin biosynthesis
Expected taxonomic range: Linaceae; Euphorbiaceae; Asteraceae; Fabaceae; Papaveraceae
References: PMID 10669009, 14751300, 1727632, 10636899, 15122013

Summary:
Cyanogenic glycosides are β-glycosides of α-hydroxinitriles. They are derived from amino acids, including tyrosine, phenylalanine, valine, leucine, isoleucine, and cyclopentenyl-glycine. Cyanogenic glycosides present in more than 2500 plant species, including the economically important plants cassava, sorghum, flax and lotus. Generally, a particular cyanogenic glycoside occurs only in one or two plant families, and conversely, only one or two cyanogenic glycosides are present in a given plant. Linamarin and lotaustralin, however, have a broader distribution in the plant kingdom. They have been reported in five plant families. Cyanogenic glycosides are involved in seed germination and plant defense. Their hydrolytic product hydrogen cyanide is very toxic. Over-dose eating cyanogenic glycoside-containing plants by animals and humans can be lethal. Cassava is the most important tropical root crop. Its starchy tubers are the major food in certain areas around the world. However the high linamarin content in cassava hinders its direct consumption. It is thus highly desired to reduce the linamarin level possibly by metabolic engineering. Like dhurrin, the biosynthesis pathway of linamarin has been proposed to involve two cytochrome P450s and a glucosyltransferase. The first cytochrome P450 converts L-valine to the corresponding oxime. The second cytochrome P450 converts the oxime to nitriles. The last step of adding a glucosyl group to 2-hydroxyisobutyronitrile (acetone cyanohydrin) is catalyzed by a UDP-glucose transferase. The conversion of valine to 2-methylpropanal-oxime is the rate-limiting step. The substrate preference of the first committed cytochrome P450 is the major factor to determine the content of different cyanogenic glucosides accumulated in a given species. Studies using seedlings indicated that linamarin is synthesized in the cotyledons and transported to the other tissues in cassava. In Lotus japonicus, linamarin and lotaustralin (derived from isoleucine) are synthesized and stored in young growing tissues like seedlings, apical leaves and stems. They are not transported to other tissues. Roots and dry seeds contain no detectable cyanogenic glucosides.

Reactions in order:
1. L-valine + dioxygen + a reduced [NADPH-hemoprotein reductase] => N-hydroxy-L-valine + an oxidized [NADPH-hemoprotein reductase] + H2O + H+ (EC 1.14.13.118; RXN-5063)
   enzyme: valine N-monooxygenase [Manihot esculenta], encoded by CYP79D2, CYP79D1; evidence: PMID 10636899. Note: CYP79D1 and CYP79D2 catalyze the conversion of L-valine and L-isoleucine to the corresponding oximes, the first committed step in linamarin and lotaustralin biosynthesis in cassava. Among the five amino acids used by plants in cyanogenic glucoside biosynthesis, only valine and isoleucine can be metabolized by CYP79D1 and CYP79D2. The enzyme activity towards L-valine is higher than that of L-isoleucine. This correlates well with the higher content of valine-derived linamarin in cassava. D-valine or D-isoleucine is not metabolized by either of the two enzymes.
   enzyme: valine N-monooxygenase [Lotus japonicus], encoded by CYP79D4; evidence: PMID 15122013. Note: CYP79D3 and CYP79D4 catalyze the conversion of L-valine and L-isoleucine to the corresponding oximes, the first committed step in linamarin and lotaustralin biosynthesis in Lotus japonicus. Both enzymes have a higher activity towards L-isoleucine than L-valine. The catalytic efficiency (Kcat/Km) is 6-fold higher with L-isoleucine than with L-valine. This correlates well with the higher content of isoleucine-derived lotaustralin in Lotus janonicus. None of the enzymes metabolize L-tyrosine, L-phenylalanine, L-leucine, L-tryptophan, L-methionine, or L-proline. The CYP79D4 transcripts are exclusively detected in roots. However Lotus japonicus roots do not accumulate detectable cyanogenic glucosides. This reflects the low level transcription of CYP79D4 or low level valine and isoleucine in the roots.
   enzyme: valine N-monooxygenase [Lotus japonicus], encoded by CYP79D3; evidence: PMID 15122013. Note: CYP79D3 and CYP79D4 catalyze the conversion of L-valine and L-isoleucine to the corresponding oximes, the first committed step in linamarin and lotaustralin biosynthesis in Lotus japonicus. Both enzymes have a higher activity towards L-isoleucine than L-valine. The catalytic efficiency (Kcat/Km) is 6-fold higher with L-isoleucine than with L-valine. This correlates well with the higher content of isoleucine-derived lotaustralin in Lotus janonicus. None of the enzymes metabolize L-tyrosine, L-phenylalanine, L-leucine, L-tryptophan, L-methionine, or L-proline. The CYP79D3 transcripts are highest in the apical leaves which correlates well with the CYP79D3 activity and thus indicates that the activity of CYP79D3 is regulated at the transcriptional level.
2. N-hydroxy-L-valine + dioxygen + a reduced [NADPH-hemoprotein reductase] => N,N-dihydroxy-L-valine + an oxidized [NADPH-hemoprotein reductase] + H2O (EC 1.14.13.118; RXN-5064)
   enzyme: N-hydroxyvaline N-monooxygenase [Manihot esculenta], encoded by CYP79D2, CYP79D1; evidence: PMID 10636899. Note: CYP79D1 and CYP79D2 catalyze the conversion of L-valine and L-isoleucine to the corresponding oximes, the first committed step in linamarin and lotaustralin biosynthesis in cassava. Among the five amino acids used by plants in cyanogenic glucoside biosynthesis, only valine and isoleucine can be metabolized by CYP79D1 and CYP79D2. The enzyme activity towards L-valine is higher than that of L-isoleucine. This correlates well with the higher content of valine-derived linamarin in cassava. D-valine or D-isoleucine is not metabolized by either of the two enzymes.
   enzyme: N-hydroxyvaline N-monooxygenase [Lotus japonicus], encoded by CYP79D4; evidence: PMID 15122013. Note: CYP79D3 and CYP79D4 catalyze the conversion of L-valine and L-isoleucine to the corresponding oximes, the first committed step in linamarin and lotaustralin biosynthesis in Lotus japonicus. Both enzymes have a higher activity towards L-isoleucine than L-valine. The catalytic efficiency (Kcat/Km) is 6-fold higher with L-isoleucine than with L-valine. This correlates well with the higher content of isoleucine-derived lotaustralin in Lotus janonicus. None of the enzymes metabolize L-tyrosine, L-phenylalanine, L-leucine, L-tryptophan, L-methionine, or L-proline. The CYP79D4 transcripts are exclusively detected in roots. However Lotus japonicus roots do not accumulate detectable cyanogenic glucosides. This reflects the low level transcription of CYP79D4 or low level valine and isoleucine in the roots.
   enzyme: N-hydroxyvaline N-monooxygenase [Lotus japonicus], encoded by CYP79D3; evidence: PMID 15122013. Note: CYP79D3 and CYP79D4 catalyze the conversion of L-valine and L-isoleucine to the corresponding oximes, the first committed step in linamarin and lotaustralin biosynthesis in Lotus japonicus. Both enzymes have a higher activity towards L-isoleucine than L-valine. The catalytic efficiency (Kcat/Km) is 6-fold higher with L-isoleucine than with L-valine. This correlates well with the higher content of isoleucine-derived lotaustralin in Lotus janonicus. None of the enzymes metabolize L-tyrosine, L-phenylalanine, L-leucine, L-tryptophan, L-methionine, or L-proline. The CYP79D3 transcripts are highest in the apical leaves which correlates well with the CYP79D3 activity and thus indicates that the activity of CYP79D3 is regulated at the transcriptional level.
3. H+ + N,N-dihydroxy-L-valine => (E)-2-methylpropanal-oxime + CO2 + H2O (RXN-5065)
   enzyme: N,N-dihydroxy-L-valine decarboxylase [Manihot esculenta], encoded by CYP79D2, CYP79D1; evidence: PMID 10636899. Note: CYP79D1 and CYP79D2 catalyze the conversion of L-valine and L-isoleucine to the corresponding oximes, the first committed step in linamarin and lotaustralin biosynthesis in cassava. Among the five amino acids used by plants in cyanogenic glucoside biosynthesis, only valine and isoleucine can be metabolized by CYP79D1 and CYP79D2. The enzyme activity towards L-valine is higher than that of L-isoleucine. This correlates well with the higher content of valine-derived linamarin in cassava. D-valine or D-isoleucine is not metabolized by either of the two enzymes.
4. (E)-2-methylpropanal-oxime => (Z)-2-methylpropanal-oxime (RXN-5066)
   no enzyme is linked to this step in the database
5. (Z)-2-methylpropanal-oxime => 2-methylpropanenitrile + H2O (EC 1.14.13.-; RXN-5081)
   enzyme: (Z)-2-methylpropanal-oxime dehydratase [Manihot esculenta], encoded by CYP71E7; evidence: PMID 21045121. Note: CYP71E7 is a cytochrome p450 enzyme involved in the formation of two important cyanogenic glucosides, linamarin and lotaustralin in cassava (Manihot esculenta). These cyanogenic compounds are potentially toxic and need to be removed from cassava prior to its consumption by humans. However, careful elimination of these compounds can also reduce the nutritional quality of cassava food products Therefore breeding efforts aimed at reducing the amount of these cyanogenic glucosides in cassava could be beneficial, especially for rural farmers in the Latin America, Africa, and Asia. When expressed in yeast microsomes, CYP71E7 is capable of performing sequential dehydration and C-hydroxylation reactions to convert amino-acid-derived oximes into their respective cyanohydrins. It has the highest rate of turnover (21 +/- 2 min^-1) with the valine-derived oxime, (Z)-2-methylpropanal-oxime, the precursor to linamarin. The level of turnover is somewhat reduced (17 +/- 1 min^-1) for (Z)-2-methylbutanal oxime, the precursor to lotaustralin. These differences in substrate turnover may help to account for the observed ratio of 97:3 ratio of linamarin and lotaustralin in cassava (cited in:) Although they may not be endogenous substrates, CYP71E7 can also act on the oximes derived from phenylalanine and tryptophan, though with substantially lower turnover rates (1.3 +/- 0.2 min^-1 and 8.1 ± 0.3 min^-1, respectively). CYP71E7 has a close paralog (94% amino acid similarity) located nearby in the genome. There is evidence that these paralogs are expressed in the same cell types within the leaf petiole as CYP79D1 and CYP79D2, the two upstream genes in the cyanogenic glucoside biosynthesis pathways.
6. 2-methylpropanenitrile + dioxygen + a reduced [NADPH-hemoprotein reductase] => 2-hydroxy-2-methylpropanenitrile + an oxidized [NADPH-hemoprotein reductase] + H2O (EC 1.14.13.-; RXN-5082)
   enzyme: 2-methylpropionitrile hydroxylase [Manihot esculenta], encoded by CYP71E7; evidence: PMID 21045121. Note: CYP71E7 is a cytochrome p450 enzyme involved in the formation of two important cyanogenic glucosides, linamarin and lotaustralin in cassava (Manihot esculenta). These cyanogenic compounds are potentially toxic and need to be removed from cassava prior to its consumption by humans. However, careful elimination of these compounds can also reduce the nutritional quality of cassava food products Therefore breeding efforts aimed at reducing the amount of these cyanogenic glucosides in cassava could be beneficial, especially for rural farmers in the Latin America, Africa, and Asia. When expressed in yeast microsomes, CYP71E7 is capable of performing sequential dehydration and C-hydroxylation reactions to convert amino-acid-derived oximes into their respective cyanohydrins. It has the highest rate of turnover (21 +/- 2 min^-1) with the valine-derived oxime, (Z)-2-methylpropanal-oxime, the precursor to linamarin. The level of turnover is somewhat reduced (17 +/- 1 min^-1) for (Z)-2-methylbutanal oxime, the precursor to lotaustralin. These differences in substrate turnover may help to account for the observed ratio of 97:3 ratio of linamarin and lotaustralin in cassava (cited in:) Although they may not be endogenous substrates, CYP71E7 can also act on the oximes derived from phenylalanine and tryptophan, though with substantially lower turnover rates (1.3 +/- 0.2 min^-1 and 8.1 ± 0.3 min^-1, respectively). CYP71E7 has a close paralog (94% amino acid similarity) located nearby in the genome. There is evidence that these paralogs are expressed in the same cell types within the leaf petiole as CYP79D1 and CYP79D2, the two upstream genes in the cyanogenic glucoside biosynthesis pathways.
7. UDP-α-D-glucose + 2-hydroxy-2-methylpropanenitrile => H+ + linamarin + UDP (EC 2.4.1.63; LINAMARIN-SYNTHASE-RXN)
   enzyme: UDP-glucose:acetone cyanohydrin β-glucosyltransferase [Linum usitatissimum], gene not recorded; inhibited by Mn2+

Genes (5): CYP79D2, CYP79D4, CYP79D3, CYP79D1, CYP71E7
